SynGO synapse annotation of Rasgrf1
Organism: Rattus norvegicus
Type: Gene Ontology causal activity model
Rationale: Figure 1, 2: NR2B (GRIN2B) and RasGRF1 (aka. GRF1, GNRP, CDC25) interact in vitro and in vivo. "Thus, truncation of the RasGRF1-specific sequence from either the C or N terminus resulted in loss of binding, suggesting that several separated protein segments may be responsible for specific interactions. Therefore, the RasGRF1 domain interacting with NR2B is localized between amino acids 714-913 of RasGRF1. The peptide encoding this region of RasGRF1 was designated as the RasGRF1-BD and used in subsequent experiments." Figure 3: Disruption of NR2B-RasGRF1 interaction abrogates NMDAR-dependent ERK1,2 activation. "Thus, expression of the dominant-negative form of RasGRF1, the complete BDs (but not overlapping peptides encoding only portions of the binding domains), effectively inhibited the NMDAR-dependent activation of ERK. These data support the hypothesis that a direct link between NR2B and RasGRF1 is critical for NMDAR-specific ERK activation." Figure 5: Blocking peptides RasGRF1-BD and NR2B-BD did not change the localization or density of NR2B or PSD95. Thus further supports the model proposed by authors where RasGRF1 directly interacts with NR2B at the postsynaptic membrane in order to activate ERK. authors summarise; "Suppression of NMDA-dependent ERK activation by the dominant-negative form of RasGRF1 suggests that RasGRF1 is a crucial intermediate between the NMDAR and ERK activation. The interaction between NR2B and RasGRF1, and our demonstration that disruption of this interaction attenuated NMDA-dependent ERK activation, strongly suggests that the NR2B subunit directly links the NMDAR to ERK activation. This finding, together with fact that both ERK (Adams and Sweatt, 2002) and RasGRF1 (Giese et al., 2001) are important for hippocampal-dependent memory, suggests that the NMDAR-RasGRF1-ERK signaling chain is integral to hippocampal memory formation.". Experimental description: M&M: "Neurons from 18 day rat embryos were dissociated using trypsin and plated on coverslips coated with poly-L-lysine in minimal essential medium (MEM) with 10% NU serum (BD Biosciences, Le Pont de Claix, France) at densities of 30,000 cells/cm2 as described (Brewer, 1995). On days 7 and 11 of culture incubation, half of the medium was changed to MEM with 2% B27 supplement (Invitrogen)." "For 293T transfection, the following cDNAs were used: mouse RasGRF1 in pcDNA3 (gift of Dr. Zippel)" "Blots were probed with anti-RasGRF1 (Santa Cruz)"
Gene products: Rasgrf1

Annotated activities:
1. activity of Rasgrf1 [PMID 14622581]
   occurs in: postsynapse (part of glutamatergic synapse (part of hippocampal formation)) [PMID 14622581]